SynGO synapse annotation of Cacna1e
GO-CAM causal activity model. Organism: Rattus norvegicus.
Rationale: Use of a well-documented specific blocker of this type of voltage gated calcium channel reduces evoked inhibitory postsynaptic currents and increased paired pulse ratios, implying a presynaptic origin. 8/2/2018 Pim - The effect on Ca2+ is not shown directly in these experiments. However, CACNA1E is a known VGCC. The presynaptic action of CACNA1E inhibitor on ca2+-dependent SV release implies that CACNA1E is involved in 'voltage-gated calcium channel activity involved in regulation of presynaptic cytosolic calcium levels (GO:0099626)'.. Experimental description: Methods: Most experiments were done on transverse rat brain slices taken through the middle anterior portion of the nRT

Annotated activities:
1. activity of Cacna1e [patch-clamp recording, pharmacological assay: PMID 19193890]
   part of: regulation of synaptic vesicle exocytosis (occurs in GABA-ergic synapse (part of dorsal plus ventral thalamus)) [PMID 19193890]

Gene products: Cacna1e